transcription factor activity enabled by myod1 Drer
GO-CAM causal activity model. Organism: Danio rerio.
Gene products: myod1

Activities:
1. DNA-binding transcription factor activity, enabled by myod1 [direct assay: PMID 37218813]
Other statements:
- myod1 (located in nucleus) [direct assay: PMID 37218813]